Category: Polymorphonuclear cells
Organism: Homo sapiens
Source: UniProt tissue, tissue

Members (2):
- CMKLR1, FCGR2C